Possible Homo sapiens genes, matched automatically to the figure's text: PAN2, APP, CTNNB1, CCND1, CA1

Caption: Presenilin functions. This diagram divides the functions of presenilins into γ-secretase-dependent and γ-secretase-independent ones by the vertical dash line. The γ-secretase activity of presenilins are exemplified by APP processing and Notch processing. Other γ-secretase independent functions of presenilins include stabilizing β-catenin in Wnt signaling pathway, regulating calcium homeostasis and its interaction with synaptic transmission. APP, amyloid β precursor protein; AICD, APP intracellular domain; NICD, Notch intracellular domain; Nct, Nicastrin; IP3, Inositol trisphosphate receptor; SERCA, Sarco/endoplasmic reticulum Ca2+−ATPase; Ryan R, Ryanodine receptor; GSK, Glycogen synthase kinase.
Paper: Biological function of Presenilin and its role in AD pathogenesis. Shuting Zhang, et al. Transl Neurodegener. 2013;2:15-15. PMC3718700, Figure 4
Pathway figure: Presenilin functions
